Curated chemical-gene interactions, Comparative Toxicogenomics Database
Organism: Homo sapiens

Interactions in context:
- the compound inhibits the reaction [ammonium trichloro(dioxoethylene-O,O'-)tellurate results in increased expression of FGF7 protein] (PMID 14656992)

Compound: 2-(2-oxo-2-((3,7,11-trimethyl-2,6,10-dodecatrienyl)oxy)aminoethyl)phosphonic acid, (2,2-dimethyl-1-oxopropoxy)methyl ester sodium (MeSH C436083)
